The Mitochondrial Permeability Transition Pore (mPTP) Family (TC 1.A.129)
============================================================

Transporter Classification Database family. Class 1: Channels/Pores; subclass 1.A: α-Type Channels. 1 transport systems.

1.A.129.1.1  Mitochondrial cyclophilin D (CypD or Cyp3) or peptidyl-prolyl cis-trans isomerase F (PPIF) of 207 aas, possibly with one N-terminal TMS. It regulates formation of the mitochondrial permeable transition pore (mPTP) which consists of several proteins including those of the F-type ATPase and the outer mitochondrial membrane porins (VDACs) as well as other proteins (Dumbali and Wenzel 2022). Cyclophilin D is a mediator of axonal degeneration after intracerebral hemorrhage (Yang et al. 2023). The abnormal opening of mitochondrial permeability transition pore (mPTP) induces the loss of the mitochondrial membrane potential, the impairment of calcium homeostasis and a decrease of ATP production. Cyclophilin D (CypD), localized in the mitochondrial transition pore, and is a mitochondrial chaperone that is a prominent mediator of mPTP (Zhou et al. 2023).
  Example: CypD of Homo sapiens
  Substrates: molecule
  Protein: PPIF (P30405) - Peptidyl-prolyl cis-trans isomerase F, mitochondrial - Homo sapiens (Human) - Mitochondrion matrix